Oligospermia
Organism: Homo sapiens
Source: DisGeNet, disease

Members (10):
- BRWD1, BSCL2, CGA, DICER1, ESR1, FSHB, NR0B1, PIWIL3, PIWIL4, TPCN1